MNXR195355: L-methionine (R)-S-oxide reductase

Reaction: L-methionine (R)-S-oxide (MNXM2245) + Glutaredoxin (reduced) (MNXM741333) = Glutaredoxin (oxidized) (MNXM729075) + L-methionine (MNXM738804) + H2O (WATER)
Mass and charge balanced.
Compounds:
- L-methionine (R)-S-oxide (MNXM2245; chebi:58773), C5H11NO3S, charge 0, SMILES C[S@@](=O)CC[C@H]([NH3+])C(=O)[O-]
- Glutaredoxin (reduced) (MNXM741333; biggM:grxrd), C6H9NO2S2*2, charge 0, SMILES [*]C(=O)C(CS)NC(=O)C([*])CS
- Glutaredoxin (oxidized) (MNXM729075; biggM:grxox), C6H7NO2S2*2, charge 0, SMILES [*]C(=O)C1CSSCC([*])C(=O)N1
- L-methionine (MNXM738804; chebi:57844), C5H11NO2S, charge 0, SMILES CSCC[C@H]([NH3+])C(=O)[O-]
- H2O (WATER; mnx:WATER), H2O, charge 0, SMILES [H]O[H]
EC numbers: 1.8.4.14 (L-methionine (R)-S-oxide reductase)

The same reaction in each source database:
- SABIO-RK 16003: Reduced thioredoxin + L-Methionine (R)-S-oxide = H2O + L-Methionine + Oxidized thioredoxin
